Protein: GPR3 (G protein-coupled receptor 3)
Species: Homo sapiens
Database: PhosphoSitePlus regulatory sites
Protein type: Cell cycle regulation; GPCR, family 1; Membrane protein, integral; Membrane protein, multi-pass; Receptor, GPCR
UniProt: P46089

Modified sites with a known effect (1):
- S237 phosphorylation: QRHLLPAsHYVATRK | domain 7tm_1 | function: molecular association, regulation; intracellular localization | protein binding: ARRB1 (disrupted); APP (disrupted) | note: 237A mutant stimulates production of beta-amyloid and shows enhanced GPR3 clustering. ; colocalization with Amyloid Precursor Protein | PMID 24069330
